Pathway: CTP biosynthesis via de novo pathway
Organism: Pyrobaculum calidifontis (strain DSM 21063 / JCM 11548 / VA1)

Class: Pyrimidine metabolism

Sub-pathway: UDP from UMP (UMPK route)
Step 1 of 1: Uridylate kinase, gene pyrH (Pcal_1804), UniProt A3MX54, EC 2.7.4.22
  UMP + ATP = UDP + ADP [RHEA:24400]
  Regulation: Inhibited by UTP.
  Location: Cytoplasm
  Evidence for the pathway: by sequence model

Sub-pathway: CTP from UDP
Step 2 of 2: CTP synthase, gene pyrG (Pcal_1984), UniProt A3MXN2, EC 6.3.4.2
  UTP + L-glutamine + ATP + H2O = CTP + L-glutamate + ADP + phosphate + 2 H(+) [RHEA:26426]
  L-glutamine + H2O = L-glutamate + NH4(+) [RHEA:15889]
  UTP + NH4(+) + ATP = CTP + ADP + phosphate + 2 H(+) [RHEA:16597]
  Regulation: Allosterically activated by GTP, when glutamine is the substrate; GTP has no effect on the reaction when ammonia is the substrate. The allosteric effector GTP functions by stabilizing the protein conformation that binds the tetrahedral intermediate(s) formed during glutamine hydrolysis. Inhibited by the product CTP, via allosteric rather than competitive inhibition.
  Evidence for the pathway: by sequence model
